Organism: Homo sapiens
Source: GO Intercell, mainclass

Members (1336):
1. AACS, AANAT, ABAT, ABCA1, ABCA12, ABCC4, ABCC8, ABCD1, ABCD2, ABL1, ACE, ACE2, ACOD1, ACP5, ACSL4, ACVR1C, ACVR2B, ADAM10, ADAM17, ADAM8, ADAMTS3, ADCY5, ADCY7, ADCY8, ADCYAP1, ADH1A, ADH1B, ADH1C, ADH4, ADH6, ADH7, ADIPOQ, ADM, ADORA1, ADORA2A, ADORA2B, ADORA3, ADRA2A, ADRA2B, ADRA2C, AFAP1L2, AFP, AGER, AGPAT1, AGPAT2, AGT, AGTR1, AIF1, AIM2, AIMP1
2. AIRE, AKAP12, AKAP8, AKIRIN2, AKR1B1, AKR1B10, AKR1B15, AKR1C1, AKR1C2, AKR1C3, AKR1C4, AKR1D1, ALDH1A1, ALDH1A2, ALDH1A3, ALDH8A1, ALOX15B, ALOX5, ANGPT1, ANPEP, ANXA1, ANXA4, APLN, APOA1, APOA2, APOD, APP, APPL1, APPL2, AQP1, ARFGEF2, ARG1, ARG2, ARHGEF2, ARID5A, ARNT, ARRB1, ARRB2, ARRDC4, ASB1, ASMT, ATF2, ATF4, ATG12, ATG5, ATG9A, ATP1A1, ATP2B1, ATP6AP2, AWAT2
3. AXL, AZU1, B2M, BACE2, BAD, BAIAP3, BANF1, BANK1, BAP1, BATF, BBS1, BCHE, BCL10, BCL3, BCL6, BCL6B, BCO1, BCO2, BLK, BMAL1, BMP2, BMP5, BMP6, BMP8A, BMPR1A, BPI, BRCA1, BRSK2, BST2, BTK, BTN1A1, BTN2A1, BTN2A2, BTN2A3P, BTN3A1, BTN3A2, BTN3A3, BTNL10P, BTNL2, BTNL3, BTNL8, BTNL9, C1QBP, C1QTNF1, C1QTNF12, C1QTNF3, C1QTNF4, C2CD2L, C3, C3AR1
4. C5, C5AR1, C5AR2, CACNA1H, CACTIN, CADM1, CALHM6, CAMK2G, CAMK4, CAMP, CAPN10, CAPN2, CARD11, CARD16, CARD17P, CARD18, CARD8, CARD9, CARTPT, CASP1, CASP3, CASP8, CASR, CCBE1, CCDC186, CCDC88B, CCKAR, CCL1, CCL19, CCL3, CCL5, CCL7, CCN3, CCN4, CCR1, CCR2, CCR7, CD14, CD160, CD2, CD200, CD200R1, CD226, CD24, CD244, CD274, CD276, CD28, CD2AP, CD33
5. CD34, CD36, CD38, CD3E, CD4, CD40, CD40LG, CD46, CD47, CD55, CD58, CD6, CD7, CD74, CD80, CD81, CD83, CD84, CD86, CD96, CDK16, CEACAM1, CEACAM20, CEBPB, CEBPG, CEL, CELA2A, CFTR, CGA, CGAS, CHD7, CHGA, CHI3L1, CHIA, CHID1, CHRM3, CHRNA3, CHRNA4, CHRNA6, CHRNA7, CHRNB2, CHST10, CHST8, CHST9, CHUK, CIDEA, CLC, CLCN2, CLEC12A, CLEC4A
6. CLEC4E, CLEC5A, CLEC6A, CLEC7A, CLEC9A, CLECL1P, CLNK, CLOCK, CLTRN, CLU, CMA1, CMKLR1, COL3A1, COMT, CORIN, CPA3, CPA4, CPE, CPLX1, CPLX3, CPQ, CPT1A, CPTP, CR1, CRABP2, CREB1, CRH, CRHBP, CRHR1, CRLF2, CRP, CRTAM, CRY1, CRY2, CRYBA1, CRYM, CSF1R, CSF2, CSK, CTSB, CTSG, CTSK, CTSL, CTSZ, CUEDC2, CUL3, CX3CL1, CX3CR1, CXCL12, CXCL17
7. CXCL6, CYB5R4, CYBA, CYBB, CYLD, CYP11A1, CYP11B1, CYP11B2, CYP17A1, CYP19A1, CYP1A1, CYP1A2, CYP1B1, CYP21A2, CYP26A1, CYP26B1, CYP26C1, CYP27C1, CYP2C18, CYP2C8, CYP2C9, CYP2D6, CYP2S1, CYP2W1, CYP3A4, CYP3A5, CYP3A7, CYP46A1, CYRIB, DAB2, DDIT3, DDO, DDT, DDX1, DDX21, DDX3X, DDX41, DDX56, DEFA5, DEFB114, DENND1B, DGAT1, DGAT2, DGKQ, DHRS11, DHRS2, DHRS3, DHRS4, DHRS7, DHRS9
8. DHX33, DHX36, DHX58, DHX9, DICER1, DIO1, DIO2, DIO3, DISP1, DKK3, DLL1, DOC2B, DPP4, DRD2, DRD3, DTNBP1, DTX4, DUOX1, DUOX2, DUOXA1, DUOXA2, DYNLL1, EBI3, ECE1, ECE2, EDN1, EDN3, EDNRB, EEF1AKMT4-ECE2, EFNA5, EGR1, EIF2AK2, EIF2AK3, EIPR1, ELANE, ELF1, ELF4, ENPEP, ENSA, ENY2, EOLA1, EPHA2, EPHA5, EPHB2, EPX, ERBIN, EREG, ERMAP, ERO1B, ERRFI1
9. ESR1, EXOC3L1, EXTL3, EZH2, EZR, F11R, F2, F2R, F2RL1, F2RL2, F3, FADD, FAM3A, FAM3B, FAM3D, FCER1G, FCGR1A, FCGR1BP, FCGR2A, FCGR2B, FCGR2C, FCGR3A, FCN1, FDX1, FERMT1, FFAR1, FFAR2, FFAR3, FFAR4, FGA, FGB, FGF20, FGF23, FGFR1, FGG, FGR, FKBP1B, FLT4, FN1, FOXA1, FOXA2, FOXD1, FOXE1, FOXJ1, FOXL2, FOXO1, FOXP1, FOXP3, FRMD8, FSHB
10. FSHR, FURIN, FXR1, FZD4, FZD5, G3BP1, G6PC2, GABBR1, GAL, GALR1, GAPDH, GARIN5A, GAS6, GATA3, GATA4, GATA6, GBA1, GBP1, GBP5, GBP7, GCG, GCK, GCNT4, GDF2, GDF9, GDNF, GHR, GHRH, GHRHR, GHRL, GHSR, GIP, GIPR, GIT1, GJA1, GJA5, GLMN, GLP1R, GLTPD2, GLUD1, GNA11, GNAI1, GNAO1, GNAT1, GNAZ, GNB3, GNRHR, GPAM, GPATCH3, GPER1
11. GPLD1, GPNMB, GPR119, GPR174, GPR18, GPR27, GPR65, GPR68, GPRC5B, GPRC6A, GPSM3, GRM2, GRP, GSDMD, GSTP1, H6PD, HADH, HAVCR2, HCAR2, HDAC2, HDAC3, HDAC7, HDAC9, HEG1, HFE, HGF, HHLA2, HIC2, HID1, HIF1A, HILPDA, HK1, HLA-A, HLA-B, HLA-DPA1, HLA-DPB1, HLA-DRB1, HLA-E, HLA-F, HLA-G, HMGA2, HMGB1, HMGB1P1, HMGB2, HMHB1, HMOX1, HNF1A, HNF1B, HNF4A, HOMER2
12. HOMER3, HPN, HPSE, HRAS, HSD17B1, HSD17B10, HSD17B11, HSD17B12, HSD17B2, HSD17B3, HSD17B4, HSD17B6, HSD17B7, HSD17B8, HSD3B1, HSD3B2, HSF1, HSP90AA1, HSPA1A, HSPA1B, HSPB1, HSPD1, HTR1A, HTR1B, HTR2A, HTR2B, HTR2C, HYAL2, ICOSLG, IDE, IDO1, IFI16, IFIH1, IFNA2, IFNB1, IFNG, IFNGR1, IFNL1, IGF1, IGF2BP1, IGF2BP2, IGF2BP3, IGHD, IKBKB, IKBKE, IL10, IL11, IL12A, IL12B, IL12RB1
13. IL12RB2, IL13, IL13RA2, IL15, IL16, IL17A, IL17B, IL17D, IL17F, IL17RA, IL17RB, IL17RC, IL18, IL18R1, IL1A, IL1B, IL1R1, IL1R2, IL1RAP, IL1RL1, IL1RL2, IL1RN, IL2, IL20RB, IL21, IL23A, IL23R, IL26, IL27, IL27RA, IL33, IL36A, IL36RN, IL37, IL4, IL4R, IL5RA, IL6, IL6R, IL6ST, IL7, IL9, ILDR1, ILDR2, ILRUN, INAVA, INHA, INHBA, INHBB, INPP5D
14. INS, IQGAP1, IRAK1, IRAK3, IRF1, IRF3, IRF4, IRF5, IRF7, IRF8, IRGM, IRS1, IRS2, ISG15, ISL1, ITCH, ITGAV, ITGB6, ITK, ITPR1, ITSN1, IYD, JAGN1, JAK2, JAK3, JPH4, KAT2A, KAT5, KAT8, KCNA2, KCNA5, KCNB1, KCNJ11, KCNK16, KCNK9, KCNQ1, KDM5B, KIR2DL4, KISS1, KISS1R, KIT, KLF15, KLF2, KLF4, KLF7, KLHL22, KLK6, KLRF2, KLRK1, KPNA2
15. KPNA4, KPNA6, LACC1, LAG3, LAMTOR5, LAPTM4B, LAPTM5, LBP, LEF1, LEP, LGALS9, LGALS9B, LGALS9C, LGR4, LHB, LHCGR, LIF, LILRA2, LILRA4, LILRA5, LILRB1, LILRB2, LILRB4, LIPE, LITAF, LITAFD, LPL, LRAT, LRP5, LRRC19, LRRC32, LRRC8A, LRRK2, LTA, LTB, LTBP4, LTF, LUM, LURAP1, LY9, LY96, LYN, MACIR, MAFA, MALT1, MAP2K3, MAP2K5, MAP3K7, MAPK11, MAPK13
16. MAPK14, MAPK9, MAPKAPK2, MAPKBP1, MAST2, MAVS, MBOAT4, MBP, MC1R, MC4R, MCOLN2, MCU, MDK, MED1, MEFV, MEP1A, MERTK, MIDN, MIF, MLXIPL, MME, MMP12, MMP8, MOG, MORC3, MPC2, MT-RNR2, MTNR1B, MUL1, MYB, MYD88, MYRIP, N4BP1, NADK, NAGLU, NAIP, NAV3, NCKAP1L, NDFIP1, NDRG2, NDUFAF2, NEK7, NEUROD1, NFAM1, NFATC4, NFKB1, NFKBIA, NFKBIL1, NIBAN2, NKX3-1
17. NKX6-1, NLGN2, NLRC3, NLRC4, NLRP1, NLRP10, NLRP12, NLRP2, NLRP2B, NLRP3, NLRP6, NLRP7, NLRP9, NLRX1, NMB, NMBR, NMI, NMU, NNAT, NOD1, NOD2, NODAL, NOS2, NOX1, NOX5, NPFF, NPLOC4, NPTN, NPVF, NPY2R, NR0B2, NR1D1, NR1H4, NR3C1, NR4A3, NR5A1, NR5A2, NRDC, OAS1, OAS2, OAS3, OPA1, OPRK1, OPRM1, OR51E2, ORAI1, ORM1, ORM2, OSBP, OSM
18. OTUD5, OTUD7B, OXCT1, OXT, P2RX1, P2RX4, P2RX7, P2RY1, P4HB, PAEP, PANX1, PANX2, PANX3, PAPSS2, PARK7, PASK, PATZ1, PAX8, PCK2, PCLO, PCSK1, PCSK1N, PCSK2, PCSK4, PCSK5, PCSK6, PCSK7, PDCD1LG2, PDCD4, PDE4B, PDE4D, PDE8B, PDGFRA, PDX1, PELI1, PER1, PER2, PF4, PFKFB2, PFKL, PFKM, PGLYRP1, PGLYRP2, PGLYRP3, PHB1, PHPT1, PIBF1, PICK1, PIK3CD, PIK3CG
19. PIK3R1, PIM3, PINK1, PKP3, PLA2G10, PLA2G1B, PLA2G3, PLA2G4A, PLA2G6, PLA2G7, PLA2R1, PLAGL1, PLB1, PLCB1, PLCG2, PLD3, PLD4, PLEKHA1, PML, PNLIP, PNP, PNPLA2, PNPLA4, POLA1, POLR3A, POLR3B, POLR3C, POLR3D, POLR3F, POLR3G, POMC, POR, PORCN, POSTN, POU2AF1, POU2F2, PPARA, PPARD, PPARG, PPM1B, PPP1R11, PPP3CB, PQBP1, PRCP, PREP, PRG2, PRG3, PRKACA, PRKAR1A, PRKCA
20. PRKCB, PRKCE, PRKCQ, PRKCZ, PRKD1, PRKD2, PRKN, PRLHR, PRMT3, PRNP, PSEN1, PSG9, PSMD9, PTGER4, PTGES, PTGS2, PTPN11, PTPN22, PTPN23, PTPN6, PTPRC, PTPRJ, PTPRN, PTPRN2, PTPRS, PYCARD, PYDC1, PYDC2, RAB11B, RAB11FIP1, RAB11FIP2, RAB11FIP3, RAB11FIP5, RAB1A, RAB2B, RAB3A, RAB44, RAB7B, RAB8B, RABGEF1, RAC1, RAD21, RAET1G, RAF1, RAPGEF3, RAPGEF4, RARA, RASL10B, RBM4, RBM47
21. RBP1, RBP4, RBX1, RDH10, RDH11, RDH12, RDH13, RDH14, RDH16, RDH5, RDH8, REG3A, REL, RELA, RELB, REN, REST, RETN, RETSAT, RFTN1, RFX3, RFX6, RGCC, RIGI, RIMS2, RIOK3, RIPK1, RIPK2, RIPK3, RNF125, RNF128, RNF135, RNF216, RNF26, RNF39, ROCK2, RORA, RPE65, RPH3AL, RPS3, RPS6KA4, RPS6KA5, RSAD2, RUNX1, S100A13, S1PR3, SAA1, SARS1, SASH3, SCAMP5
22. SCG5, SCGB1A1, SCIMP, SCNN1B, SCPEP1, SCRIB, SCT, SDR16C5, SDR9C7, SECTM1, SELENOK, SELENOM, SELENOS, SELENOT, SEMA7A, SERP1, SERPINB1, SERPINB7, SERPINE1, SERPINF2, SETD2, SETD4, SFTPD, SGPL1, SHH, SIDT2, SIGIRR, SIGLEC1, SIGLEC16, SIRPA, SIRT1, SIRT3, SIRT4, SIRT6, SLAMF1, SLAMF6, SLC11A1, SLC16A1, SLC16A10, SLC16A2, SLC18A2, SLC18A3, SLC25A22, SLC26A7, SLC2A10, SLC2A2, SLC30A5, SLC30A8, SLC44A4, SLC5A5
23. SLC6A4, SLC7A5, SLC8B1, SLC9B2, SLCO1C1, SMAD2, SMAD3, SMAD4, SMAD7, SMPD3, SNAI2, SNAP23, SNAP25, SNCA, SNCG, SNX19, SNX4, SNX6, SOCS1, SOCS5, SOD1, SORL1, SOX11, SOX4, SPHK1, SPHK2, SPINK7, SPN, SPON2, SPP1, SPTBN1, SRD5A1, SRD5A2, SRD5A3, SREBF1, SRGN, SRI, SSC5D, SSTR5, STARD3, STAT1, STAT3, STAT5A, STAT5B, STC2, STEEP1, STING1, STMP1, STOML2, STUB1
24. STX1A, STX4, STXBP3, STXBP4, SUCNR1, SULF1, SULF2, SULT1A1, SULT1A3, SULT1A4, SULT1B1, SULT1E1, SULT2A1, SYBU, SYK, SYT1, SYT11, SYT4, SYT7, SYTL4, TAB1, TAC1, TACR1, TACR2, TANK, TARDBP, TBK1, TBX21, TBX3, TCF7L2, TCIRG1, TFAP2B, TFR2, TG, TGFB1, TGFB2, TGFB3, TGM2, THBS1, TIA1, TICAM1, TICAM2, TIGIT, TIPARP, TIRAP, TLR1, TLR2, TLR3, TLR4, TLR5
25. TLR6, TLR7, TLR8, TLR9, TM7SF3, TMED10, TMEM106A, TMEM132A, TMF1, TMIGD2, TNF, TNFAIP3, TNFRSF11A, TNFRSF14, TNFRSF1B, TNFRSF21, TNFRSF8, TNFSF11, TNFSF4, TOMM70, TPO, TRAF2, TRAF3, TRAF3IP1, TRAF3IP3, TRAF6, TRAIP, TREM2, TREX1, TRH, TRIB2, TRIL, TRIM15, TRIM16, TRIM21, TRIM27, TRIM32, TRIM38, TRIM56, TRIM6, TRIM65, TRPA1, TRPM4, TRPM5, TRPV4, TRPV6, TSKU, TSLP, TSPO, TUNAR
26. TUSC2, TWIST1, TWSG1, TXK, TYK2, TYROBP, UAP1, UBA5, UBASH3A, UBE2J1, UBE2Q1, UCN, UCN3, UCP2, UFC1, UFD1, UFSP2, UGT1A1, UGT1A3, UGT1A7, UGT1A8, UGT1A9, UGT2B10, UGT2B11, UGT2B15, UGT2B17, UGT2B28, UGT2B4, UGT2B7, UNC93B1, UQCC2, USP22, USP50, VAMP2, VAMP3, VAMP7, VAMP8, VGF, VIP, VPS35, VSIG4, VSIR, VSNL1, VTCN1, WLS, WNK4, WNT11, WNT3A, WNT4, WNT5A
27. XAF1, XBP1, XCL1, XIAP, YIPF5, YY1, ZBED6, ZBTB1, ZBTB12, ZBTB14, ZBTB17, ZBTB2, ZBTB20, ZBTB25, ZBTB26, ZBTB32, ZBTB33, ZBTB34, ZBTB37, ZBTB39, ZBTB45, ZBTB49, ZBTB6, ZBTB7B, ZC3H12A, ZC3HAV1, ZCCHC3, ZFP36, ZFPM1, ZMPSTE24, ZNF131, ZNF134, ZNF287, ZNF572, ZNF580, ZP3

Category: signal release